# cysteine-type anaerobic sulfatase-maturating enzyme
EC 1.8.98.7
Class: Oxidoreductases > Acting on a sulfur group of donors > With other, known, physiological acceptors
Systematic name: [sulfatase]-L-cysteine:S-adenosyl-L-methionine oxidoreductase (3-oxo-L-alanine-forming)
Also called: anSME; Cys-type anaerobic sulfatase-maturating enzyme; anaerobic sulfatase maturase

Reaction
S-adenosyl-L-methionine + a [sulfatase]-L-cysteine + H2O = a [sulfatase]-3-oxo-L-alanine + 5'-deoxyadenosine + L-methionine + hydrogen sulfide

Substrates
S-adenosyl-L-methionine; [sulfatase]-L-cysteine; H2O

Products
[sulfatase]-3-oxo-L-alanine; 5'-deoxyadenosine; L-methionine; hydrogen sulfide

Comment
A radical S-adenosylmethionine (AdoMet) enzyme that contains three [4Fe-4S] clusters. The enzyme, found in some bacteria, activates a type I sulfatase enzyme (EC 3.1.6.1) by converting a conserved L-cysteine residue in the active site to a unique 3-oxo-L-alanine residue that is essential for the sulfatase activity. Some enzymes can also act on L-serine, see EC 1.1.98.7, serine-type anaerobic sulfatase-maturating enzyme and EC 1.8.3.7, formylglycine-generating enzyme.

Orthologs
cysteine-type anaerobic sulfatase-maturating enzyme (K28783)

History
EC 1.8.98.7 created 2020

References
Berteau O et al. A new type of bacterial sulfatase reveals a novel maturation pathway in prokaryotes. J Biol Chem 281:22464-70 (2006) PMID:16766528
Benjdia A et al. Anaerobic sulfatase-maturating enzymes, first dual substrate radical S-adenosylmethionine enzymes. J Biol Chem 283:17815-26 (2008) PMID:18408004
Benjdia A et al. Mechanistic investigations of anaerobic sulfatase-maturating enzyme: direct Cbeta H-atom abstraction catalyzed by a radical AdoMet enzyme. J Am Chem Soc 131:8348-9 (2009) PMID:19489556
Benjdia A et al. Anaerobic sulfatase-maturating enzyme--a mechanistic link with glycyl radical-activating enzymes? FEBS J 277:1906-20 (2010) PMID:20218986
Grove TL et al. Further characterization of Cys-type and Ser-type anaerobic sulfatase maturating  enzymes suggests a commonality in the mechanism of catalysis. Biochemistry 52:2874-87 (2013) PMID:23477283
